Nirsevimab (USAN)
KEGG drug D11380
Also called: Nirsevimab (genetical recombination) (JAN); Nirsevimab-alip; Beyfortus (TN)

## Properties
Formula: C6494H10060N1708O2050S46
Exact mass: 146244.2605
Mol weight: 146334.65
Type: Peptide Monoclonal antibody
Sequence: (Heavy chain) QVQLVQSGAE VKKPGSSVMV SCQASGGLLE DYIINWVRQA PGQGPEWMGG IIPVLGTVHY GPKFQGRVTI TADESTDTAY MELSSLRSED TAMYYCATET ALVVSETYLP HYFDNWGQGT LVTVSSASTK GPSVFPLAPS SKSTSGGTAA LGCLVKDYFP EPVTVSWNSG ALTSGVHTFP AVLQSSGLYS LSSVVTVPSS SLGTQTYICN VNHKPSNTKV DKRVEPKSCD KTHTCPPCPA PELLGGPSVF LFPPKPKDTL YITREPEVTC VVVDVSHEDP EVKFNWYVDG VEVHNAKTKP REEQYNSTYR VVSVLTVLHQ DWLNGKEYKC KVSNKALPAP IEKTISKAKG QPREPQVYTL PPSREEMTKN QVSLTCLVKG FYPSDIAVEW ESNGQPENNY KTTPPVLDSD GSFFLYSKLT VDKSRWQQGN VFSCSVMHEA LHNHYTQKSL SLSPGK (Light chain) DIQMTQSPSS LSAAVGDRVT ITCQASQDIV NYLNWYQQKP GKAPKLLIYV ASNLETGVPS RFSGSGSGTD FSLTISSLQP EDVATYYCQQ YDNLPLTFGG GTKVEIKRTV AAPSVFIFPP SDEQLKSGTA SVVCLLNNFY PREAKVQWKV DNALQSGNSQ ESVTEQDSKD STYSLSSTLT LSKADYEKHK VYACEVTHQG LSSPVTKSFN RGEC (Disulfide bridge: H22-H96, H153-H209, H229-L214, H235-H'235, H238-H'238, H270-H330, H376-H434, H'22-H'96, H'153-H'209, H'229-L'214, H'270-H'330, H'376-H'434, L23-L88, L'23-L'88, L134-L194, L'134-L'194)

## Efficacy
Antiviral

## Diseases
RSV disease

## Targets
RSV F protein

## Classification
Anatomical Therapeutic Chemical (ATC) classification > J ANTIINFECTIVES FOR SYSTEMIC USE > J06 IMMUNE SERA AND IMMUNOGLOBULINS > J06B IMMUNOGLOBULINS > J06BD Antiviral monoclonal antibodies > J06BD08 Nirsevimab
USP drug classification > Antivirals > Antivirals, Respiratory Syncytial Virus Agents > Nirsevimab
USP drug classification > Respiratory Tract/Pulmonary Agents > Respiratory Tract Agents, Other > Immunomodulators > Nirsevimab
Therapeutic category of drugs in Japan > 6  Agents against pathologic organisms and parasites > 62  Chemotherapeutics > 625  Antivirals > 6250  Antivirals
Antimicrobials > Antivirals > Entry, fusion or uncoating inhibitor > RSV F protein
New drug approvals in the USA [br08319.html] > New molecular entities and new therapeutic biological products
New drug approvals in Europe [br08329.html] > European public assessment reports (EPAR) authorised medicine
New drug approvals in Japan [br08318.html] > Drugs with new active ingredients
New drug approvals in the USA, Europe and Japan [br08328.html] > Approval dates by FDA, EMA and PMDA

## Comment
Prevention of respiratory syncytial virus infection
Therapeutic category: 6250
ATC code: J06BD08
Product: D11380<JP/US>

## Cross-references
CAS: 1989556-22-0
PubChem: 384585358
